Possible Homo sapiens genes, matched automatically to the figure's text: HAL, PRODH, GMPS, MT-TA

Caption: Glutamine-dependent metabolic pathways in T. cruzi. A schematic view of Gln metabolism in T. cruzi based on the gene sequences annotated in genome databases (TriTrypDB and KEGG pathway databases).
Paper: Glutamine Analogues Impair Cell Proliferation, the Intracellular Cycle and Metacyclogenesis in Trypanosoma cruzi. Rodolpho Ornitz Oliveira Souza, et al. Molecules. 2020 Apr;25(7):1628. PMC7180609, F7
Pathway figure: Glutamine-dependent metabolic pathways in T
